FCRLA: pathway-derived functional interactions
Reactome functional interaction network. Organism: Homo sapiens.

- FCRLA is acted on by [expression control] MEF2A, MEF2C.